A KEGG ortholog group

Functional classification
* KEGG Orthology (KO) > Brite Hierarchies > Protein families: metabolism > Polyketide biosynthesis proteins
* Enzymes > 3. Hydrolases > 3.1  Acting on ester bonds > 3.1.2  Thioester hydrolases > 3.1.2.35  this ortholog
* Polyketide biosynthesis proteins > Nonribosomal peptide tailoring proteins > Thioesterase

Name of this ortholog: 6-hydroxymusizin-2-carbonyl-[acyl-carrier protein] thioesterase
KEGG ortholog K28743
Symbol: SPOB
EC: 3.1.2.35

Cross-references
* COG: COG0491

References
* Thiele W et al. A Fasciclin Protein Is Essential for Laccase-Mediated Selective Phenol Coupling in Sporandol Biosynthesis. ACS Chem Biol 15:844-848 (2020) doi:10.1021/acschembio.0c00025
